MNXR193747: reaction in the MetaNetX namespace

Reaction: UDP-N-acetyl-beta-L-fucosamine + alpha-L-FucNAc-(1->3)-alpha-D-GlcNAc-PP-Und = UDP + alpha-L-FucNAc-(1->3)-alpha-L-FucNAc-(1->3)-alpha-D-GlcNAc-PP-Und + H(+)
Mass and charge balanced.
Compounds:
- UDP-N-acetyl-beta-L-fucosamine (MNXM1100373; chebi:62241), C17H25N3O16P2, charge -2, SMILES CC(=O)N[C@@H]1[C@@H](OP(=O)([O-])OP(=O)([O-])OC[C@H]2O[C@@H](N3C=CC(=O)NC3=O)[C@H](O)[C@@H]2O)O[C@@H](C)[C@@H](O)[C@H]1O
- alpha-L-FucNAc-(1->3)-alpha-D-GlcNAc-PP-Und (MNXM1132698; metacycM:CPD-24045), C71H116N2O16P2, charge -2, SMILES CC(=O)N[C@@H]1[C@H](O[C@H]2[C@H](O)[C@@H](CO)O[C@H](OP(=O)([O-])OP(=O)([O-])OC/C=C(/C)CC/C=C(/C)CC/C=C(/C)CC/C=C(/C)CC/C=C(/C)CC/C=C(/C)CC/C=C(/C)CC/C=C(/C)CC/C=C(\C)CC/C=C(\C)CCC=C(C)C)[C@@H]2NC(C)=O)O[C@@H](C)[C@@H](O)[C@H]1O
- UDP (MNXM1102128; chebi:58223), C9H11N2O12P2, charge -3, SMILES O=C1C=CN([C@@H]2O[C@H](COP(=O)([O-])OP(=O)([O-])[O-])[C@@H](O)[C@H]2O)C(=O)N1
- alpha-L-FucNAc-(1->3)-alpha-L-FucNAc-(1->3)-alpha-D-GlcNAc-PP-Und (MNXM1132791; metacycM:CPD-24205), C79H129N3O20P2, charge -2, SMILES CC(=O)N[C@@H]1[C@H](O[C@@H]2[C@H](O)[C@H](C)O[C@@H](O[C@H]3[C@H](O)[C@@H](CO)O[C@H](OP(=O)([O-])OP(=O)([O-])OC/C=C(/C)CC/C=C(/C)CC/C=C(/C)CC/C=C(/C)CC/C=C(/C)CC/C=C(/C)CC/C=C(/C)CC/C=C(/C)CC/C=C(\C)CC/C=C(\C)CCC=C(C)C)[C@@H]3NC(C)=O)[C@H]2NC(C)=O)O[C@@H](C)[C@@H](O)[C@H]1O
- H(+) (MNXM1; mnx:PROTON), H, charge 1, SMILES [H+]
EC numbers: 2.4.1

The same reaction in each source database:
- MetaCyc RXN-22225: UDP-N-acetyl-beta-L-fucosamine + alpha-L-FucNAc-(1->3)-alpha-D-GlcNAc-PP-Und => alpha-L-FucNAc-(1->3)-alpha-L-FucNAc-(1->3)-alpha-D-GlcNAc-PP-Und + UDP + H+
